Organism: Mycobacterium tuberculosis (strain ATCC 25177 / H37Ra)

Sub-pathway: L-isoleucine from 2-oxobutanoate
Step 2 of 4: Ketol-acid reductoisomerase (NADP(+)), gene ilvC (MRA_3031), UniProt A5U713, EC 1.1.1.86
  (2R)-2,3-dihydroxy-3-methylbutanoate + NADP(+) = (2S)-2-acetolactate + NADPH + H(+) [RHEA:22068]
  (2R,3R)-2,3-dihydroxy-3-methylpentanoate + NADP(+) = (S)-2-ethyl-2-hydroxy-3-oxobutanoate + NADPH + H(+) [RHEA:13493]
  Cofactors: Mg(2+)
  Function: Involved in the biosynthesis of branched-chain amino acids (BCAA). Catalyzes an alkyl-migration followed by a ketol-acid reduction of (S)-2-acetolactate (S2AL) to yield (R)-2,3-dihydroxy-isovalerate. In the isomerase reaction, S2AL is rearranged via a Mg-dependent methyl migration to produce 3-hydroxy-3-methyl-2-ketobutyrate (HMKB). In the reductase reaction, this 2-ketoacid undergoes a metal-dependent reduction by NADPH to yield (R)-2,3-dihydroxy-isovalerate.
  Evidence for the pathway: by sequence model

Pathway: L-isoleucine biosynthesis (amino-acid biosynthesis) in Mycobacterium tuberculosis (strain ATCC 25177 / H37Ra).
